LINC02185 (Homo sapiens): relations recorded in Comparative Toxicogenomics Database

LINC02185 is affected by S-(1,2-dichlorovinyl)-L-cysteine [PMID 35811015]; lipopolysaccharide [PMID 35811015].